A KEGG ortholog group

[Pathways]
- Photosynthesis - antenna proteins (map00196)
- Metabolic pathways (map01100)

[Functional classification]
- KEGG Orthology (KO) > Brite Hierarchies > Protein families: metabolism > Photosynthesis proteins
- Photosynthesis proteins > Antenna proteins > Light-harvesting chlorophyll-protein complex (LHC) - Plant, Green alga [OT] > LHCI

Name of this ortholog: light-harvesting complex I chlorophyll a/b binding protein 3
KEGG ortholog K08909
Symbol: LHCA3

[Genes in model organisms]
- Arabidopsis thaliana (thale cress): LHCA3
- Oryza sativa japonica (Japanese rice): 4328623

[References]
- Ganeteg U et al. The properties of the chlorophyll a/b-binding proteins Lhca2 and Lhca3 studied in vivo using antisense inhibition. Plant Physiol 127:150-8 (2001) PMID:11553743
